Organism: Homo sapiens
Assembly: Homodimer

Components:
VEGFA (Vascular endothelial growth factor A, long form, UniProt P15692), 2 copies

Disease: Diabetic retinopathy [EFO:0003770]: Disease of the retina as a complication of diabetis mellitus. It is characterized by the progressive microvascular complications, such as aneurysm, interretinal edema, and intraocular pathologic neovascularization.
Reactome: R-HSA-195364, R-HSA-4420158
PDB structures: 1mjv
Evidence: physical interaction evidence used in manual assertion (ECO:0000353); intact:EBI-6902902
References: PMID 24332926, PMID 19658168

Complex: Vascular endothelial growth factor A complex
Complex Portal accession: CPX-1977
Also called: VEGF-A complex

Growth factor active in angiogenesis, vasculogenesis and endothelial cell growth. Induces endothelial cell proliferation, promotes cell migration, inhibits apoptosis and induces permeabilization of blood vessels. Can promote tumor vascularization. Ligand to vascular endothelial growth factor receptor (VGFR-1) complex. Has heparin-binding properties.

Properties: Homodimer, with the antiparallel monomers linked by two inter-chain disulphide bonds.

Gene Ontology: VEGF-A complex (GO:1990150); angiogenesis (GO:0001525); branching involved in blood vessel morphogenesis (GO:0001569); positive regulation of endothelial cell proliferation (GO:0001938); platelet-derived growth factor receptor binding (GO:0005161); vascular endothelial growth factor receptor binding (GO:0005172); growth factor activity (GO:0008083); heparin binding (GO:0008201); positive regulation of endothelial cell chemotaxis by VEGF-activated vascular endothelial growth factor receptor signaling pathway (GO:0038033); chemoattractant activity (GO:0042056); negative regulation of apoptotic process (GO:0043066); receptor ligand activity (GO:0048018); positive regulation of vascular endothelial growth factor signaling pathway (GO:1900748)